Relations of Homo sapiens GJA5 in Comparative Toxicogenomics Database, through Pathway Commons
This database curates links between chemicals and genes. Its gene-to-gene pairs are inferred by rule, often only because both genes are linked to the same chemical, so the cited papers may not show a direct effect.

GJA5 has its expression controlled by TGFB1 [PMID 30165855].
GJA5 is affected by 17beta-estradiol [PMID 30165855]; CGP 52608 [PMID 28238834]; aflatoxin B1 [PMID 27153756]; all-trans-retinoic acid [PMID 21934132]; amiodarone [PMID 19774075]; benzo[a]pyrene [PMID 27901495]; bis(2-ethylhexyl) phthalate [PMID 31163220]; diallyl disulfide [PMID 36758788]; dioxygen [PMID 26516004]; doxorubicin [PMID 28940058, 29803840]; etoposide [PMID 29397400]; iron dichloride [PMID 35984750]; lycopene [PMID 16886892]; potassium chromate [PMID 22714537]; silicon dioxide [PMID 23806026]; sodium arsenite [PMID 34032870]; sulforaphane [PMID 31838189]; sunitinib [PMID 31533062]; titanium dioxide [PMID 23825117]; triclosan [PMID 30510588].
GJA5 is in a complex with RORA.